ABC transporter periplasmic-binding protein yphF (yphF, b2548, UniProt P77269)

Organism: Escherichia coli K-12 MG1655
Location: Periplasm (Potential)
General function: Carbohydrate transport and metabolism
Specific function: Probably part of the binding-protein-dependent transport system yphDEF

References
PMID 9278503, PMID 16738553, PMID 9298646, PMID 9205837